Organism: Homo sapiens

Regulation collected from pathway and interaction resources:
- ESRRA (Steroid hormone receptor ERR1) inhibits [this gene product] [BioGRID, HINT, HPRD, HuRI, IntAct, Lit-BM-17, Wang; PMID 15337744, 12181319, 12522104, 18063693, 18441008, 19462000, 34055231, 32296183]
- SIRT1 (NAD-dependent protein deacetylase sirtuin-1) activates [this gene product] [ACSN, BioGRID, HPRD, KEGG, SIGNOR; PMID 15744310, 19553684, 20640476, 24003218]
- FBXW7 (F-box/WD repeat-containing protein 7) inhibits [this gene product] [HPRD, SIGNOR, SPIKE; PMID 18198341, 26971449, 18541364]
- GSK3B (Glycogen synthase kinase-3 beta) inhibits [this gene product] [HPRD, NetworKIN, SIGNOR; PMID 18198341, 17570479, 25118933]
- AKT2 (RAC-beta serine/threonine-protein kinase) inhibits [this gene product] [RLIMS-P, SIGNOR, Sparser, iPTMnet; PMID 17554339, 21297943]
- KAT2A (Histone acetyltransferase KAT2A) acts on [this gene product] [ACSN, Sparser; PMID 16753578, 25566433]
- MAPK14 (Mitogen-activated protein kinase 14) activates [this gene product] [BEL-Large-Corpus, HPRD, HPRD-phos, KEGG, NCI-PID, NetworKIN, PhosphoNetworks, PhosphoPoint, PhosphoSite, Reactome, SIGNOR, Wang, iPTMnet, phosphoELM; PMID 11741533, 17570479]
- PRKAA1+PRKAA2+PRKAB1+PRKAB2+PRKAG1+PRKAG2+PRKAG3 complex activates [this gene product] [SIGNOR; PMID 17609368, 20640476]
- PRKAG2 (5'-AMP-activated protein kinase subunit gamma-2) activates [this gene product] [KEGG, SIGNOR; PMID 17609368, 20640476]
- RNF34 (E3 ubiquitin-protein ligase RNF34) inhibits [this gene product] [SIGNOR; PMID 26971449, 36696363]
- AKT1 (RAC-alpha serine/threonine-protein kinase) inhibits [this gene product] [InnateDB, SIGNOR, iPTMnet; PMID 17554339]
- CLK2 (Dual specificity protein kinase CLK2) inhibits [this gene product] [SIGNOR; PMID 20074525]
- FOXL2 (Forkhead box protein L2) activates [this gene product] [SPIKE; PMID 17360647]
- MAPK11 (Mitogen-activated protein kinase 11) activates [this gene product] [NCI-PID, Reactome, Wang; PMID 11741533]
- NDN (Necdin) activates [this gene product] [SIGNOR; PMID 26971449]
- PRKAA1 (5'-AMP-activated protein kinase catalytic subunit alpha-1) activates [this gene product] [SIGNOR, iPTMnet; PMID 17609368]
- PRKDC (DNA-dependent protein kinase catalytic subunit) inhibits [this gene product] [SIGNOR; PMID 36696363]
- Signalling regulators without a cited paper, each activates [this gene product]: ATF2, MEF2A, MEF2B, MEF2C, MEF2D, MLST8, MTOR, RPTOR, YY1 [Wang]
- Signalling regulators without a cited paper, each inhibits [this gene product]: STAT3 [Wang]
- CREB1 (Cyclic AMP-responsive element-binding protein 1) induces transcription of [this gene product] [ExTRI, GEREDB, NTNU.Curated, SIGNOR; PMID 11557984, 15653680, 17018277, 17451429, 19583954, 20359506, 21156859, 22980225]
- FOXO1 (Forkhead box protein O1) induces transcription of [this gene product] [ExTRI, GEREDB, NTNU.Curated, TFactS, DoRothEA confidence D; PMID 12606503, 17390079, 17451429, 18162510, 18802029, 21156859]
- CEBPB (CCAAT/enhancer-binding protein beta) induces transcription of [this gene product] [ExTRI, NTNU.Curated; PMID 18467525, 19491401, 23564453, 24353183]
- ATF2 (Cyclic AMP-dependent transcription factor ATF-2) represses transcription of [this gene product] [ExTRI, GEREDB, KEGG; PMID 15767263, 19491401, 23443926]
- ESRRA (Steroid hormone receptor ERR1) induces transcription of [this gene product] [ExTRI, NTNU.Curated; PMID 16213225, 21625432, 23668787]
- FOXO3 (Forkhead box protein O3) induces transcription of [this gene product] [ExTRI, GEREDB, NTNU.Curated, TFactS, DoRothEA confidence D; PMID 17390079, 19324885, 20547753]
- MEF2A (Myocyte-specific enhancer factor 2A) induces transcription of [this gene product] [ExTRI, GEREDB, NTNU.Curated, TRRUST, DoRothEA confidence D; PMID 12578979, 18222924, 20359506]
- MEF2C (Myocyte-specific enhancer factor 2C) induces transcription of [this gene product] [ExTRI, GEREDB, Pavlidis2021; PMID 12181572, 18946175, 19553684]
- PPARD (Peroxisome proliferator-activated receptor delta) induces transcription of [this gene product] [ExTRI, GEREDB, NTNU.Curated; PMID 17084713, 17275789, 18509063]
- PPARG (Peroxisome proliferator-activated receptor gamma) induces transcription of [this gene product] [ExTRI, GOA, NTNU.Curated, RegNetwork, SIGNOR, TRED, DoRothEA confidence D; PMID 16513826, 29182484, 32991581]
- SIRT1 (NAD-dependent protein deacetylase sirtuin-1) induces transcription of [this gene product] [GOA, Pavlidis2021, SIGNOR; PMID 19553684, 21633182, 23142079]
- GATA4 (Transcription factor GATA-4) induces transcription of [this gene product] [ExTRI, GEREDB, NTNU.Curated; PMID 18974883, 24204964]
- HNF4A (Hepatocyte nuclear factor 4-alpha) represses transcription of [this gene product] [ExTRI, NTNU.Curated, PAZAR, DoRothEA confidence D; PMID 15331348, 24069029]
- JUN (Transcription factor Jun) represses transcription of [this gene product] [ExTRI, NTNU.Curated; PMID 16729332, 20143420]
- MITF (Microphthalmia-associated transcription factor) induces transcription of [this gene product] [ExTRI, PAZAR, ReMap, TRRUST, DoRothEA confidence A; PMID 23416000, 23477830]
- MYOD1 (Myoblast determination protein 1) induces transcription of [this gene product] [ExTRI, GEREDB, Pavlidis2021; PMID 16527841, 19553684]
- NR0B2 (Nuclear receptor subfamily 0 group B member 2) represses transcription of [this gene product] [ExTRI, NTNU.Curated; PMID 16213225, 18385139]
- PPARA (Peroxisome proliferator-activated receptor alpha) induces transcription of [this gene product] [ExTRI, NTNU.Curated; PMID 17275789, 22033933]
- TP53 (Cellular tumor antigen p53) induces transcription of [this gene product] [ExTRI, NTNU.Curated, TRRUST, DoRothEA confidence D; PMID 19139068, 22861165]
- ATF4 (Cyclic AMP-dependent transcription factor ATF-4) represses transcription of [this gene product] [ExTRI, KEGG, NTNU.Curated, ReMap, DoRothEA confidence B; PMID 22980225]
- ATF5 (Cyclic AMP-dependent transcription factor ATF-5) induces transcription of [this gene product] [ExTRI, NTNU.Curated; PMID 19376136]
- BHLHE40 (Class E basic helix-loop-helix protein 40) represses transcription of [this gene product] [ExTRI, NTNU.Curated; PMID 19522704]
- CEBPG (CCAAT/enhancer-binding protein gamma) induces transcription of [this gene product] [ExTRI, NTNU.Curated; PMID 19376136]
- CRTC1 (CREB-regulated transcription coactivator 1) induces transcription of [this gene product] [TRRUST; PMID 10893434]
- E2F4 (Transcription factor E2F4) represses transcription of [this gene product] [ExTRI, NTNU.Curated; PMID 20713602]
- ESRRG (Estrogen-related receptor gamma) induces transcription of [this gene product] [ExTRI, NTNU.Curated; PMID 16213225]
- FOXA3 (Hepatocyte nuclear factor 3-gamma) represses transcription of [this gene product] [Pavlidis2021; PMID 25225406]
- FOXO4 (Forkhead box protein O4) induces transcription of [this gene product] [HOCOMOCO, TFactS, DoRothEA confidence A; PMID 17390079]
- FOXO6 (Forkhead box protein O6) represses transcription of [this gene product] [ExTRI, NTNU.Curated; PMID 23639108]
- IRF7 (Interferon regulatory factor 7) induces transcription of [this gene product] [ExTRI, NTNU.Curated; PMID 21966468]
- KAT2A (Histone acetyltransferase KAT2A) represses transcription of [this gene product] [GOA; PMID 23142079]
- MEF2D (Myocyte-specific enhancer factor 2D) induces transcription of [this gene product] [Pavlidis2021; PMID 19553684]
- NR1H4 (Bile acid receptor) induces transcription of [this gene product] [ExTRI, NTNU.Curated; PMID 21493670]
- NR1I2 (Nuclear receptor subfamily 1 group I member 2) represses transcription of [this gene product] [ExTRI, NTNU.Curated; PMID 15331348]
- [this gene product] ([this gene product]) induces transcription of [this gene product] [SIGNOR; PMID 17609368]
- PRDM16 (Histone-lysine N-methyltransferase PRDM16) induces transcription of [this gene product] [ExTRI, NTNU.Curated; PMID 22033933]
- SFPQ (Splicing factor, proline- and glutamine-rich) represses transcription of [this gene product] [ExTRI, NTNU.Curated; PMID 18689799]
- SREBF1 (Sterol regulatory element-binding protein 1) induces transcription of [this gene product] [ExTRI, GEREDB, NTNU.Curated; PMID 19962449]
- SRF (Serum response factor) induces transcription of [this gene product] [ExTRI, NTNU.Curated; PMID 15310743]
- STAT3 (Signal transducer and activator of transcription 3) represses transcription of [this gene product] [GEREDB, KEGG; PMID 14716305]
- STAT6 (Signal transducer and activator of transcription 6) induces transcription of [this gene product] [SIGNOR; PMID 20508200]
- THRA (Thyroid hormone receptor alpha) induces transcription of [this gene product] [ExTRI, NTNU.Curated; PMID 18336995]
- TWIST1 (Twist-related protein 1) represses transcription of [this gene product] [ExTRI, NTNU.Curated; PMID 19345188]
- USF1 (Upstream stimulatory factor 1) induces transcription of [this gene product] [ExTRI, NTNU.Curated; PMID 18974883]
- USF2 (Upstream stimulatory factor 2) represses transcription of [this gene product] [ExTRI, NTNU.Curated; PMID 19233164]
- ZNF746 (Zinc finger protein 746) inhibits (majority of sources) or activates [this gene product] [ExTRI, GOA, SIGNOR; PMID 21376232]
- Transcription factors without a cited paper, each regulates transcription of [this gene product]: AR [JASPAR, RegNetwork, TRED, DoRothEA confidence C]; FOXL2 [TFe, DoRothEA confidence A]
- Transcription factors without a cited paper, each induces transcription of [this gene product]: ATF2+TAF4, ATF4+TAF4, ATF6B+TAF4, CREB1+TAF4, CREB3L1+TAF4, CREB3L2+TAF4, CREB3L3+TAF4, CREB3L4+TAF4, CREB3+TAF4, CREB5+TAF4 [KEGG-MEDICUS]
- hsa-miR-130b-3p targets the mRNA of [this gene product] [miRTarBase; PMID 23868745]
- hsa-miR-193b-3p targets the mRNA of [this gene product] [miRTarBase; PMID 36835287]
- hsa-miR-23a-3p targets the mRNA of [this gene product] [miRTarBase; PMID 22318941]
- hsa-miR-3619 targets the mRNA of [this gene product] [miRTarBase; PMID 32300102]
- hsa-miR-485-3p targets the mRNA of [this gene product] [miRTarBase; PMID 27010860]
- hsa-miR-485-5p targets the mRNA of [this gene product] [miRTarBase; PMID 27010860]
- Phosphorylation at Thr178 by PRKAG2 [SIGNOR; PMID 17609368, 20640476]; PRKAG1 [SIGNOR; PMID 17609368, 20640476]; PRKAG3 [SIGNOR; PMID 17609368, 20640476]; PRKAA1 [SIGNOR; PMID 17609368, 20640476]; PRKAB1 [SIGNOR; PMID 17609368, 20640476]; PRKAB2 [SIGNOR; PMID 17609368, 20640476]; PRKAA2 [SIGNOR; PMID 17609368, 20640476]
- Phosphorylation at Thr263 by MAPK14 [BEL-Large-Corpus, HPRD, KEA, NCI-PID, PhosphoNetworks, PhosphoSite, Reactome, SIGNOR, phosphoELM; PMID 11741533, 17570479]
- Phosphorylation at Ser266 by MAPK14 [BEL-Large-Corpus, HPRD, KEA, NCI-PID, PhosphoNetworks, PhosphoSite, Reactome, SIGNOR, phosphoELM; PMID 11741533, 17570479]
- Phosphorylation at Thr299 by MAPK14 [BEL-Large-Corpus, HPRD, KEA, NCI-PID, PhosphoNetworks, PhosphoSite, Reactome, SIGNOR, phosphoELM; PMID 11741533, 17570479]
- Phosphorylation at Ser539 by PRKAG2 [SIGNOR; PMID 17609368, 20640476]; PRKAG1 [SIGNOR; PMID 17609368, 20640476]; PRKAG3 [SIGNOR; PMID 17609368, 20640476]; PRKAA1 [SIGNOR; PMID 17609368, 20640476]; PRKAB1 [SIGNOR; PMID 17609368, 20640476]; PRKAB2 [SIGNOR; PMID 17609368, 20640476]; PRKAA2 [SIGNOR; PMID 17609368, 20640476]
- Phosphorylation at Ser571 by AKT2 [RLIMS-P, SIGNOR, Sparser; PMID 17554339, 21297943]; AKT1 [SIGNOR; PMID 17554339]
- Phosphorylation at Ser636 by PRKDC [SIGNOR; PMID 36696363]
- Binding partners, no direction known: CRTC2 [KEGG]; ESRRG [BioGRID, DOMINO, HINT, HPRD, HuRI, IntAct, Lit-BM-17, SPIKE; PMID 15821111, 19171140, 18063693, 19914244, 12181319, 12470660]; HNF4A [BioGRID, HINT, HPRD, IntAct, Lit-BM-17; PMID 20926756, 22009745, 22155889, 15322103, 15331348, 18552123, 19846556, 15744310, 15826954, 17636037]; NR1H4 [HINT, HPRD; PMID 14729567, 29204945]; NR1I2 [HINT, HPRD, Lit-BM-17; PMID 15322103, 15331348, 16455805, 15604093]; NR3C1 [BioGRID, HINT, HPRD; PMID 10713165, 36747092]; NR5A2 [BioGRID, HINT; PMID 20133449, 28363985]; NRF1 [HPRD, KEGG; PMID 10412986, 11943463]; PPARG [BioGRID, Cui2007, HINT, HPRD, LMPID, Lit-BM-17, SPIKE, Wang; PMID 18469005, 18674809, 19631645, 10558993, 12502716, 12522104, 14636573, 15026545, 17011503, 17513608, 17704298, 19596656, 19846556, 21720019, 22039047, 22070604, 22225641, 30220602, 30241907, 30351933, 30651555, 30891140, 31623970, 36841188, 17468099, 17785586, 9529258]; RELA [InnateDB, Lit-BM-17; PMID 20211864, 17785586, 23174781]; RXRA [HINT, HPRD, Lit-BM-17; PMID 11714715, 12522104]; SRC [Cui2007, Wang]

Intercellular roles and location: intracellular
SIGNOR pathways: AMPK Signaling; Circadian clock

Target: PPARGC1A
Identifier: Q9UBK2
Protein name: Peroxisome proliferator-activated receptor gamma coactivator 1-alpha